MNXR169597: [fructose-bisphosphate aldolase]-lysine N-methyltransferase

Reaction: [fructose-bisphosphate aldolase]-L-lysine + 3 S-adenosyl-L-methionine = [fructose-bisphosphate aldolase]-N(6),N(6),N(6)-trimethyl-L-lysine + 3 S-adenosyl-L-homocysteine
Not balanced or not checked.
EC numbers: 2.1.1.259 ([fructose-bisphosphate aldolase]-lysine N-methyltransferase)

The same reaction in each source database:
- Rhea 51000: [fructose-bisphosphate aldolase]-L-lysine + 3 S-adenosyl-L-methionine = [fructose-bisphosphate aldolase]-N(6),N(6),N(6)-trimethyl-L-lysine + 3 S-adenosyl-L-homocysteine + 3 H(+)
